Automatic matches of the figure's words to Homo sapiens gene names (unchecked): TAP1, ABCB9, CACNA1E, TAP2

Caption: The MHC class I antigen presentation pathway. Once transcribed, viral mRNAs are translated into proteins that constitute the pool of MHC-I restricted epitopes resulting from proteasomal degradation of nascent proteins and DRiPs. Degraded peptides are translocated into the endoplasmic reticulum (ER) by the transporter associated with antigen processing (TAP) where chaperones facilitate their binding to newly synthesized MHC-I molecules for vesicular migration through the golgi to the cell surface. Cytotoxic T lymphocytes recognize viral antigenic peptides and initiate an immune response. Viruses that evade the immune system have evolved to interfere with key steps of the MHC-I presentation pathway. Strategies that downregulate viral protein synthesis through translational control mechanisms can lead to immune evasion and subsequent latent infection.
Paper: Effects of messenger RNA structure and other translational control mechanisms on major histocompatibility complex-I mediated antigen presentation. Pierre Murat, et al. Wiley Interdiscip Rev RNA. 2015 Mar;6(2):157-171. PMC4359683, F1
Pathway figure: The MHC class I antigen presentation pathway
